Ankrah2021 - Genome scale metabolic model of Drosophila gut microbe Acetobacter tropicalis (BioModels MODEL2002040004): Alternate Carbon Metabolism
Organism: Acetobacter tropicalis
8 reactions and 9 genes.

1. Arabinose-5-phosphate isomerase (A5PISO), EC 5.3.1.13
   D-Ribulose 5-phosphate <=> D-Arabinose 5-phosphate  (cytoplasm)
   Genes: AtDm6_0742

2. 2-methylcitrate dehydratase (MCITD), EC 4.2.1.79
   2-Methylcitrate => cis-2-Methylaconitate + H2O  (cytoplasm)
   Genes: AtDm6_3615 or AtDm6_1237

3. Galactarate dehydratase (GALCTD), EC 4.2.1.42
   D-Galactarate => 5-Dehydro-4-deoxy-D-glucarate + H2O  (cytoplasm)
   Genes: AtDm6_3675

4. Gamma-glutamyl-gamma aminobutyric acid dehydrogenase (GGGABADr), EC 1.2.1.-
   gamma-glutamyl-gamma-butyraldehyde + H2O + Nicotinamide adenine dinucleotide phosphate <=> gamma-glutamyl-gamma aminobutyric acid + 2 H+ + Nicotinamide adenine dinucleotide phosphate - reduced  (cytoplasm)
   Genes: AtDm6_1148

5. 2,3-dehydroadipyl-CoA hydratase (DHACOAH), EC 4.2.1.17
   2,3-dehydroadipyl-CoA + H2O <=> (3S)-3-Hydroxyadipyl-CoA  (cytoplasm)
   Genes: AtDm6_1933 or AtDm6_1935

6. 3-hydroxyadipyl-CoA dehydrogenase (NAD+) (HADPCOADH3), EC 1.1.1.35, 1.1.1.157
   (3S)-3-Hydroxyadipyl-CoA + Nicotinamide adenine dinucleotide <=> H+ + Nicotinamide adenine dinucleotide - reduced + 3-Oxoadipyl-CoA  (cytoplasm)
   Genes: AtDm6_1933

7. Propane-1,2-diol:NADP+ 1-oxidoreductase (PPDOy), EC 1.1.1.21
   H+ + D-Lactaldehyde + Nicotinamide adenine dinucleotide phosphate - reduced => (R)-Propane-1,2-diol + Nicotinamide adenine dinucleotide phosphate  (cytoplasm)
   Genes: AtDm6_0479

8. Acetyl-CoA:butyrate-CoA transferase (BUTCT), EC 2.8.3.1
   Acetyl-CoA + Butyrate => Acetate + Butanoyl-CoA  (cytoplasm)
   Genes: AtDm6_3185

Genes: AtDm6_0742, AtDm6_3615, AtDm6_1237, AtDm6_3675, AtDm6_1148, AtDm6_1933, AtDm6_1935, AtDm6_0479, AtDm6_3185